asterrate biosynthesis

Organisms with evidence: not recorded in this copy
Source: MetaCyc
The source copy stores no step order; order and directions below are inferred from shared metabolites.

Steps:
1. 2 sulochrin + oxygen + 2 H+ => 2 (+)-bisdechlorogeodin + 2 H2O (EC 1.21.3.4; 1.10.3.7-RXN)
   enzyme: sulochrin oxidase, gene not recorded (protein silochrin oxidase subunit); inhibited by diethyldithiocarbamate
2. (+)-bisdechlorogeodin + H2O => H+ + asterrate (RXN-13554)
   no enzyme is linked to this step in the database
3. 2 sulochrin + oxygen + 2 H+ => 2 (-)-bisdechlorogeodin + 2 H2O (EC 1.21.3.5; 1.10.3.8-RXN)
   enzyme: sulochrin oxidase, gene not recorded (protein sulochrin oxidase subunit); inhibited by diethyldithiocarbamate

Identifier: PWY-7080
Synonyms: asterric acid biosynthesis
Pathway class: Quinone Secondary Metabolite Biosynthesis
Expected taxonomic range: Fungi
